Thiamine diphosphate biosynthesis in Campylobacter hominis (strain ATCC BAA-381 / DSM 21671 / CCUG 45161 / LMG 19568 / NCTC 13146 / CH001A)

Class: Cofactor biosynthesis

Member: Phosphomethylpyrimidine synthase, gene thiC (CHAB381_0672), UniProt A7I162, EC 4.1.99.17
  5-amino-1-(5-phospho-beta-D-ribosyl)imidazole + S-adenosyl-L-methionine = 4-amino-2-methyl-5-(phosphooxymethyl)pyrimidine + CO + 5'-deoxyadenosine + formate + L-methionine + 3 H(+) [RHEA:24840]
  Cofactors: [4Fe-4S] cluster
  Function: Catalyzes the synthesis of the hydroxymethylpyrimidine phosphate (HMP-P) moiety of thiamine from aminoimidazole ribotide (AIR) in a radical S-adenosyl-L-methionine (SAM)-dependent reaction.
  Evidence for the pathway: by sequence model
